MNXR95861: ATP:propanoate adenyltransferase

Reaction: propanoate + ATP = diphosphate + Propionyladenylate
Not balanced or not checked.
Compounds:
- propanoate (MNXM1094052; chebi:17272), C3H5O2, charge -1, SMILES CCC(=O)[O-]
- ATP (MNXM3; chebi:30616), C10H12N5O13P3, charge -4, SMILES NC1=NC=NC2=C1N=CN2[C@@H]1O[C@H](COP(=O)([O-])OP(=O)([O-])OP(=O)([O-])[O-])[C@@H](O)[C@H]1O
- diphosphate (MNXM11; chebi:33019), HO7P2, charge -3, SMILES [H]OP(=O)([O-])OP(=O)([O-])[O-]
- Propionyladenylate (MNXM148475; biggM:ppad)

The same reaction in each source database:
- BiGG APAT (ATP:propanoate adenyltransferase): Diphosphate + Propionyladenylate = ATP C10H12N5O13P3 + Propionate (n-C3:0)
- BiGG APAT_1 (APAT 1): Diphosphate + Propionyladenylate = ATP C10H12N5O13P3 + Propionate (n-C3:0)
